Pathway figure: The signaling pathway involved in MT-mediated GCs resistance to hypoxia-induced apoptosis
Paper: Melatonin Alleviates Hypoxia-Induced Apoptosis of Granulosa Cells by Reducing ROS and Activating MTNR1B–PKA–Caspase8/9 Pathway. Jing-Li Tao, et al. Antioxidants (Basel). 2021 Feb;10(2):184. PMC7911142, F6
Candidate Homo sapiens genes, from OCR of the figure and alias matching: MTNR1B, PRKACG, PRKAR1A, PRKAR2A, PRKAR2B, PRKACA, PRKACB, PRKAR1B, CASP1, CASP2, CASP8, CASP9, CASP14, CASP12, CASP3, CASP4, CASP5, CASP6, CASP7, CASP10, RORA

Caption: Schematic illustration of the signaling pathway involved in MT-mediated GCs resistance to hypoxia-induced apoptosis. Hypoxia facilitates ROS accumulation and the cleavage of the initiator caspases (8, 9), which in turn activates the executioner caspase 3, thereby inducing GCs apoptosis. In the presence of MT, the apoptosis of GCs is inhibited, possibly through the clearance of cellular ROS, activation of antioxidant enzymes expression, or suppression of Caspase 8/9-Caspase 3 axis via the MT–MTNR1B–PKA pathway.
